Type: protein
Organism: Homo sapiens

Curated causal relations that act on it:
1. TSPAN12 (Tetraspanin-12) up-regulates [this protein] (indirect).
  Evidence (PMID 19837033; Homo sapiens; Genetic Interaction): Tspan12 genetically interacts with [this protein] or lrp5

Regulated entity: NDP
Identifier: Q00604
Protein name: Norrin